EC 3.2.1.143: poly(ADP-ribose) glycohydrolase (BRENDA) (part 2 of 6)
Reaction: (ADP-ribose)n + H2O = (ADP-ribose)n-1 + ADP-ribose
Inhibitors (-) in Homo sapiens: 3-[(5Z)-5-[5-chloro-1-(2,6-dichlorobenzyl)-2-oxo-1,2-dihydro-3H-indol-3-ylidene]-4-oxo-2-thioxo-1,3-thiazolidin-3-yl]propanoic acid [Waszkowycz 2018]; 3-[(9,10-dioxo-2-anthryl)sulfonylamino]propanamide [Waszkowycz 2018]; 3-[[1-(cyanomethyl)pyrazol-4-yl]methyl]-1-methyl-N-(1-methylcyclopropyl)-2,4-dioxo-quinazoline-6-sulfonamide [Waszkowycz 2018]; adenosine diphosphate(hydroxymethyl)pyrrolidine 3,4-diol [Waszkowycz 2018]; discovery and optimization of orally bioavailable quinazolinedione sulfonamides as cell-active small molecule inhibitors of DNA-damage repair enzyme poly(ADP-ribose) glycohydrolase (PARG), structure-based virtual screening and library design, overview. Physicochemical properties of 8a and 12b. Structure-activity relationships, cytotoxicity in HeLa cells, selectivity, and EC50 values, overview [Waszkowycz 2018]; N'1,N'4-bis[(E)-(2,3,4-trihydroxyphenyl)methylidene]benzene-1,4-dicarbohydrazide [Waszkowycz 2018]; N,1,3-triethyl-2,4-dioxo-1,2,3,4-tetrahydroquinazoline-6-sulfonamide [Waszkowycz 2018]; N-(1,1-dimethylpropyl)-9,10-dioxo-anthracene-2-sulfonamide [Waszkowycz 2018]; N-(1-cyanocyclopropyl)-1,3-diethyl-2,4-dioxo-quinazoline-6-sulfonamide [Waszkowycz 2018]; N-(1-cyanocyclopropyl)-1,3-dimethyl-2,4-dioxo-quinazoline-6-sulfonamide [Waszkowycz 2018]; N-(1-cyanocyclopropyl)-9,10-dioxo-anthracene-2-sulfonamide [Waszkowycz 2018]; N-(1-methylcyclopropyl)-3-[(1-methylpyrazol-4-yl)methyl]-1-(oxetan-3-ylmethyl)-2,4-dioxo-quinazoline-6-sulfonamide [Waszkowycz 2018]; N-(1-methylcyclopropyl)-3-[(1-methylpyrazol-4-yl)methyl]-2,4-dioxo-1-prop-2-ynyl-quinazoline-6-sulfonamide [Waszkowycz 2018]; N-(1-methylcyclopropyl)-3-[(2-methylthiazol-5-yl)methyl]-2,4-dioxo-1-prop-2-ynyl-quinazoline-6-sulfonamide [Waszkowycz 2018]; N-(1-methylcyclopropyl)-3-[(3-methylisoxazol-5-yl)methyl]-1-(oxetan-3-ylmethyl)-2,4-dioxo-quinazoline-6-sulfonamide [Waszkowycz 2018]; N-(1-methylcyclopropyl)-3-[(3-methylisoxazol-5-yl)methyl]-2,4-dioxo-1-prop-2-ynyl-quinazoline-6-sulfonamide [Waszkowycz 2018]; N-(1-methylcyclopropyl)-9,10-dioxo-anthracene-2-sulfonamide [Waszkowycz 2018]; N-(1-methylcyclopropyl)naphthalene-2-sulfonamide [Waszkowycz 2018]; N-(2-cyanoethyl)-9,10-dioxo-anthracene-2-sulfonamide [Waszkowycz 2018]; N-(2-hydroxyethyl)-9,10-dioxo-anthracene-2-sulfonamide [Waszkowycz 2018]; N-(2-methoxy-1,1-dimethyl-ethyl)-9,10-dioxo-anthracene-2-sulfonamide [Waszkowycz 2018]; N-(2-methoxyethyl)-9,10-dioxo-anthracene-2-sulfonamide [Waszkowycz 2018]; N-(cyclopropylmethyl)-9,10-dioxo-anthracene-2-sulfonamide [Waszkowycz 2018]
Inhibitors (-) in Homo sapiens: N-cyclobutyl-9,10-dioxo-anthracene-2-sulfonamide [Waszkowycz 2018]; N-cyclopropyl-1,3-dimethyl-2,4-dioxo-1,2,3,4-tetrahydroquinazoline-6-sulfonamide [Waszkowycz 2018]; N-cyclopropyl-6-oxo-5,6-dihydrophenanthridine-2-sulfonamide [Waszkowycz 2018]; N-cyclopropyl-9,10-dioxo-anthracene-2-sulfonamide [Waszkowycz 2018]; N-ethyl-1,3-dimethyl-2,4-dioxo-1,2,3,4-tetrahydroquinazoline-6-sulfonamide [Waszkowycz 2018]; N-ethyl-9,10-dioxo-9,10-dihydroanthracene-2-sulfonamide [Waszkowycz 2018]; N-methyl-9,10-dioxo-9,10-dihydroanthracene-2-sulfonamide [Waszkowycz 2018]; N-tert-butyl-1,3-dimethyl-2,4-dioxo-quinazoline-6-sulfonamide [Waszkowycz 2018]; N-tert-butyl-1,4-dimethyl-2-oxo-1,2-dihydroquinoline-6-sulfonamide [Waszkowycz 2018]; N-tert-butyl-2-oxo-1,2-dihydroquinoline-6-sulfonamide [Waszkowycz 2018]; N-tert-butyl-9,10-dioxo-9,10-dihydroanthracene-2-sulfonamide [Waszkowycz 2018]; ethacridine lactate (PARG inhibitor, synergized with ibrutinib in TEX and OCI-AML2 leukemia cell lines. The combination of ibrutinib and ethacridine induces a synergistic increase in reactive oxygen species that is functionally important to explain the observed cell death, synergistic cytotoxicity of ibrutinib and ethacridine. The ibrutinib-ethacridine combination is preferentially cytotoxic to a subset of primary AML cells compared to normal hematopoietic cells) [Rotin 2016]; ibrutinib synergizes with poly(ADP-ribose) glycohydrolase inhibitors to induce cell death in AML cells via a Bruton's tyrosine kinase (BTK)-independent mechanism, synergistic cytotoxicity of ibrutinib and ethacridine. The ibrutinib-ethacridine combination is preferentially cytotoxic to a subset of primary AML cells compared to normal hematopoietic cells. The inhibitory effect of ibrutinib against BTK, as knockdown of BTK does not sensitize TEX and OCI-AML2 cells to ethacridine treatment [Rotin 2016]
IC50 in Homo sapiens: 0.00012 mM for ADP-(hydroxymethyl)pyrrolidinediol (in 150 mM potassium phosphate buffer, pH 7.5, 150 mM KCl, 0.3 mg/ml bovine serum albumin, and 30 mM 2-mercaptoethanol, at 37°C) [Steffen 2011]; 0.012 mM for 3,5-dichloro-N-(3-chloro-4-(naphthalen-2-yloxy)phenyl)-2-hydroxybenzamide (in 150 mM potassium phosphate buffer, pH 7.5, 150 mM KCl, 0.3 mg/ml bovine serum albumin, and 30 mM 2-mercaptoethanol, at 37°C) [Steffen 2011]; 0.012 mM for 3,5-dichloro-N-[3-chloro-4-(naphthalen-2-yloxy)phenyl]-2-hydroxybenzamide (in 150 mM potassium phosphate buffer, pH 7.5, 150 mM KCl, 0.3 mg/ml bovine serum albumin, and 30 mM 2-mercaptoethanol, at 37°C) [Steffen 2011]; 0.021 mM for 3,5-dichloro-2-hydroxy-N-(4-(naphthalen-2-yloxy)-3-(trifluoromethyl)phenyl)benzamide (in 150 mM potassium phosphate buffer, pH 7.5, 150 mM KCl, 0.3 mg/ml bovine serum albumin, and 30 mM 2-mercaptoethanol, at 37°C) [Steffen 2011]; 0.022 mM for 3-bromo-5-chloro-N-[5-chloro-2-[(1-chloronaphthalen-2-yl)oxy]phenyl]-2-hydroxybenzamide (in 150 mM potassium phosphate buffer, pH 7.5, 150 mM KCl, 0.3 mg/ml bovine serum albumin, and 30 mM 2-mercaptoethanol, at 37°C) [Steffen 2011]; 0.025 mM for 3,5-dichloro-2-hydroxy-N-(3-methyl-4-(naphthalen-2-yloxy)phenyl)benzamide (in 150 mM potassium phosphate buffer, pH 7.5, 150 mM KCl, 0.3 mg/ml bovine serum albumin, and 30 mM 2-mercaptoethanol, at 37°C) [Steffen 2011]; 0.026 mM for 3,5-dichloro-N-(3-chloro-4-(p-tolyloxy)phenyl)-2-hydroxybenzamide (in 150 mM potassium phosphate buffer, pH 7.5, 150 mM KCl, 0.3 mg/ml bovine serum albumin, and 30 mM 2-mercaptoethanol, at 37°C) [Steffen 2011]; 0.026 mM for 3-bromo-N-[2-[2-bromo-6-methyl-3-(propan-2-yl)phenoxy]-5-chlorophenyl]-5-chloro-2-hydroxybenzamide (in 150 mM potassium phosphate buffer, pH 7.5, 150 mM KCl, 0.3 mg/ml bovine serum albumin, and 30 mM 2-mercaptoethanol, at 37°C) [Steffen 2011]; 0.027 mM for 3,5-dichloro-N-(3-fluoro-4-(naphthalen-2-yloxy)phenyl)-2-hydroxybenzamide (in 150 mM potassium phosphate buffer, pH 7.5, 150 mM KCl, 0.3 mg/ml bovine serum albumin, and 30 mM 2-mercaptoethanol, at 37°C) [Steffen 2011]; 0.042 mM for 3,5-dichloro-2-hydroxy-N-(4-(naphthalen-2-yloxy)phenyl)benzamide (in 150 mM potassium phosphate buffer, pH 7.5, 150 mM KCl, 0.3 mg/ml bovine serum albumin, and 30 mM 2-mercaptoethanol, at 37°C) [Steffen 2011]; 0.061 mM for 3-chloro-N-(3-chloro-4-(naphthalen-2-yloxy)phenyl)-2-hydroxybenzamide (in 150 mM potassium phosphate buffer, pH 7.5, 150 mM KCl, 0.3 mg/ml bovine serum albumin, and 30 mM 2-mercaptoethanol, at 37°C) [Steffen 2011]
IC50 in Homo sapiens: 0.061 mM for 3,5-dichloro-N-(3-chloro-4-phenoxyphenyl)-2-hydroxybenzamide (in 150 mM potassium phosphate buffer, pH 7.5, 150 mM KCl, 0.3 mg/ml bovine serum albumin, and 30 mM 2-mercaptoethanol, at 37°C) [Steffen 2011]; 0.072 mM for 2-(3-chloro-4-(naphthalen-2-yloxy)phenylcarbamoyl)benzoic acid (in 150 mM potassium phosphate buffer, pH 7.5, 150 mM KCl, 0.3 mg/ml bovine serum albumin, and 30 mM 2-mercaptoethanol, at 37°C) [Steffen 2011]; 0.08 mM for N-[4-[(3-bromonaphthalen-2-yl)oxy]-3-chlorophenyl]-3,5-dichloro-2-hydroxybenzamide (in 150 mM potassium phosphate buffer, pH 7.5, 150 mM KCl, 0.3 mg/ml bovine serum albumin, and 30 mM 2-mercaptoethanol, at 37°C) [Steffen 2011]; 0.117 mM for 5-chloro-N-(3-chloro-4-(naphthalen-2-yloxy)phenyl)-2-hydroxybenzamide (in 150 mM potassium phosphate buffer, pH 7.5, 150 mM KCl, 0.3 mg/ml bovine serum albumin, and 30 mM 2-mercaptoethanol, at 37°C) [Steffen 2011]; 0.14 mM for 3,5-dichloro-N-(3-chloro-4-(naphthalen-2-yloxy)phenyl)-2-hydroxy-N-methylbenzamide (in 150 mM potassium phosphate buffer, pH 7.5, 150 mM KCl, 0.3 mg/ml bovine serum albumin, and 30 mM 2-mercaptoethanol, at 37°C) [Steffen 2011]; 0.261 mM for 3,5-dichloro-N-(3-chlorophenyl)-2-hydroxybenzamide (in 150 mM potassium phosphate buffer, pH 7.5, 150 mM KCl, 0.3 mg/ml bovine serum albumin, and 30 mM 2-mercaptoethanol, at 37°C) [Steffen 2011]; 0.5 mM for N-(3-chloro-4-(naphthalen-2-yloxy)phenyl)-2-hydroxybenzamide (in 150 mM potassium phosphate buffer, pH 7.5, 150 mM KCl, 0.3 mg/ml bovine serum albumin, and 30 mM 2-mercaptoethanol, at 37°C) [Steffen 2011]; 0.5 mM for 3,5-dichloro-N-(4-chlorophenyl)-2-hydroxybenzamide (in 150 mM potassium phosphate buffer, pH 7.5, 150 mM KCl, 0.3 mg/ml bovine serum albumin, and 30 mM 2-mercaptoethanol, at 37°C) [Steffen 2011]; 0.0029 mM for 3-[(5Z)-5-[5-bromo-1-(2,6-dichlorobenzyl)-2-oxo-1,2-dihydro-3H-indol-3-ylidene]-4-oxo-2-thioxo-1,3-thiazolidin-3-yl]propanoic acid (pH not specified in the publication, 37°C) [Finch 2012]; 0.003 mM for 3-[(5Z)-5-[5-bromo-1-(2-chloro-6-fluorobenzyl)-2-oxo-1,2-dihydro-3H-indol-3-ylidene]-4-oxo-2-thioxo-1,3-thiazolidin-3-yl]propanoic acid (pH not specified in the publication, 37°C) [Finch 2012]; 0.0045 mM for (3Z)-5-bromo-1-(2,6-dichlorobenzyl)-3-[4-oxo-3-[2-(1H-tetrazol-5-yl)ethyl]-2-thioxo-1,3-thiazolidin-5-ylidene]-1,3-dihydro-2H-indol-2-one (pH not specified in the publication, 37°C) [Finch 2012]; 0.0058 mM for 3-[(5Z)-5-[5-chloro-1-(2,6-dichlorobenzyl)-2-oxo-1,2-dihydro-3H-indol-3-ylidene]-4-oxo-2-thioxo-1,3-thiazolidin-3-yl]propanoic acid (pH not specified in the publication, 37°C) [Finch 2012]
IC50 in Homo sapiens: 0.0123 mM for (3Z)-5-chloro-1-(2,6-dichlorobenzyl)-3-[4-oxo-3-[2-(1H-tetrazol-5-yl)ethyl]-2-thioxo-1,3-thiazolidin-5-ylidene]-1,3-dihydro-2H-indol-2-one (pH not specified in the publication, 37°C) [Finch 2012]; 0.0465 mM for 3-[(5Z)-5-[1-(2-chlorobenzyl)-2-oxo-1,2-dihydro-3H-indol-3-ylidene]-4-oxo-2-thioxo-1,3-thiazolidin-3-yl]propanoic acid (pH not specified in the publication, 37°C) [Finch 2012]; 0.0011 mM for adenosine 5'-diphosphate (hydroxymethyl)pyrrolidinediol (with mutant enzyme K616A/Q617A/K618A/E688A/K689A/K690A, pH 7.0, 25°C) [Tucker 2012]; 0.0031 mM for adenosine 5'-diphosphate (hydroxymethyl)pyrrolidinediol (with wild-type enzyme, pH 7.0, 25°C) [Tucker 2012]; 0.0163 mM for 8-n-octyl-amino-adenosine 5'-diphosphate (hydroxymethyl)pyrrolidinediol (with wild-type enzyme, pH 7.0, 25°C) [Tucker 2012]; 0.000026 mM for 1-[(1,3-dimethyl-1H-pyrazol-5-yl)methyl]-N-(1-methylcyclopropyl)-3-[(2-methyl-1,3-thiazol-5-yl)methyl]-2,4-dioxo-1,2,3,4-tetrahydroquinazoline-6-sulfonamide (pH 7.4, 22°C) [James 2016]; 0.00004 mM for 1-[(2,4-dimethyl-1,3-thiazol-5-yl)methyl]-N-(1-methylcyclopropyl)-2-oxo-3-(1,2,4-thiadiazol-5-yl)-2,3-dihydro-1H-benzimidazole-5-sulfonamide (pH 7.4, 22°C) [James 2016]; 0.06 mM for N-tert-butyl-9,10-dioxo-9,10-dihydroanthracene-2-sulfonamide (pH 7.4, 22°C) [James 2016]; 0.0000026 mM for PDD00017273 (pH and temperature not specified in the publication) [Gravells 2017]
KM in Homo sapiens: 0.0058 mM for (ADP-D-ribose)15 [Tanuma 1990]; 0.009 mM for Poly(ADP-ribose) (purified recombinant catalytic enzyme domain, in 50 mM KPO4 (pH 7.2), at 37°C) [Okita 2011]
Specific activity in Homo sapiens: 14 µmol/min/mg [Tanuma 1990]; 0.00102 µmol/min/mg (full length enzyme PARG111, pH and temperature not specified in the publication) [Botta 2010]; 35.6 µmol/min/mg (purified recombinant catalytic enzyme domain, at pH 7.2, 37°C) [Okita 2011]
Function in Homo sapiens: physiological function (generation of A549 lung adenocarcinoma cell lines with stably suppressed PARG and poly(ADP-ribose) polymerase PARP-1 expression, i.e. shPARG and shPARP1 cell lines, respectively. shPARG cells accumulate large amounts of poly-(ADP-ribosyl)ated proteins and exhibit reduced PARP activation. Hydrogen peroxide-induced cell death is regulated by PARG in a dual fashion. Whereas the shPARG cell line is resistant to the necrotic effect of high concentrations of hydrogen peroxide, these cells exhibit stronger apoptotic response. Both shPARP1 and especially shPARG cells display a delayed repair of DNA breaks and exhibit reduced clonogenic survival following hydrogen peroxide treatment. Translocation of apoptosis-inducing factor cannot be observed, but cells can be saved by methyl pyruvate and alpha-ketoglutarate) [Erdelyi 2009]; physiological function (stable knock-down of poly(ADP-ribose) polymerase PARP-1 and PARG. The majority of genes affected by the knockdown of one factor are similarly affected by the knockdown of the other factor. The most robustly regulated common genes are enriched for stress-response and metabolic functions. PARP-1 and PARG localize to the promoters of positively and negatively regulated target genes. The levels of chromatin-bound PARG at a given promoter generally correlate with the levels of PARP-1 across the subset of promoters tested. For about half of the genes tested, the binding of PARP-1 at the promoter is dependent on the binding of PARG. PARP-1 and PARG enzymatic activities are required for some, but not all, target genes) [Frizzell 2009]; physiological function (coordinate regulation of PARP-1 and -2 and PARG is required for cellular responses to genotoxic stress) [Botta 2010]; physiological function (at higher levels of DNA damage, the coordinate activities of PARPs-1/2 and PARG can rapidly deplete the pool of cellular NAD(H), facilitating the release of mitochondrial proteins through signaling pathways that promote cell death) [Steffen 2011]; metabolism (molecular mechanism(s) connecting poly(ADP-ribosyl)ation with DNA methylation, giving a possible explanation as to how DNA methylation modulates by poly(ADP-ribosyl)ation as the posttranslational modification. DNA methyltransferases also interact with poly(ADP-D-ribose)) [Huang 2014]; physiological function (by regulating the hydrolytic arm of poly(ADP-ribosyl)ation, the enzyme participates in a number of biological processes, including the repair of DNA damage, chromatin dynamics, transcriptional regulation, and cell death. Role of silencing of the enzyme in DNA methylation pattern changed by benzo(a)pyrene, a carcinogen cytotoxic which can trigger extensive cellular responses) [Huang 2014]
Function in Homo sapiens: malfunction (benzo(a)pyrene induces the cell cycle in enzyme-suppressed shPARG cells, phenotype, overview) [Huang 2012]; physiological function (poly(ADP-ribosyl)ation is a crucial regulator of cell fate in response to genotoxic stress, poly(ADP-ribose) degradation is carried out mainly by poly(ADP-ribose) glycohydrolase, role of poly(ADP-ribose) glycohydrolase in the regulation of cell fate in response to benzo(a)pyrene, overview) [Huang 2012]; malfunction (RNAi knockdown of PARG or pretreatment with 2-((R)-2-methylpyrrolidin-2-yl)-1H-benzimidazole-4-carboxamide (ABT-888), meaning an increase in poly(ADP-ribose) level, lead to increased HeLa cell death in N-methyl-N'-nitro-N-nitrosoguanidine-treated HeLa cells. The effect can be reduced by PARP-1 inhibitors. Combination of poly(ADP-ribose) polymerase-1 and poly(ADP-ribose) glycohydrolase inhibition in chemotherapy does not produce increased HeLa cell death) [Feng 2013]; evolution (conservation of overall fold amongst mammalian enzyme glycohydrolase domains, additional flexible regions in the catalytic site, overview) [Tucker 2012]; malfunction (enzyme deficiency leads to cell death whilst enzyme depletion causes sensitisation to certain DNA damaging agents) [Tucker 2012]; structure-based mechanism for the reported endo- and exo-glycohydrolase activities in human enzyme, overview [Tucker 2012]; malfunction (silencing of endogenous enzyme expression causes inhibition of TGFbeta-mediated transcription. This can be relieved after simultaneous depletion of poly(ADP-ribose) polymerase 1) [Dahl 2014]; metabolism (poly(ADP-ribose) glycohydrolase partly controls the turnover of dynamic protein ADP-ribosylation mediated by poly(ADP-ribose) polymerase 1, PARP-1. Poly(ADP-ribose) glycohydrolase (PARG) can remove poly(ADP-ribose) chains from target proteins of PARP-1. Endogenous PARP-1 and the enzyme have opposing roles on TGFbeta-induced gene expression, overview) [Dahl 2014]; physiological function (the enzyme poly(ADP-ribose) glycohydrolase (PARG) performs a critical role in the repair of DNA single strand breaks (SSBs). Critical to this repair process is the orderly degradation of PAR chains. The roles of PARG and poly(ADP-ribose) polymerase (PARP) are closely intertwined) [James 2016]; physiological function (poly(ADP-ribosyl)ation (PARylation) is a transient posttranslational modification that generates a signaling mechanism with diverse roles within molecular and cellular processes. PAR chains remaining from DNA repair are broken down by the enzyme poly(ADP-ribose) glycohydrolase (PARG). PARG catalyzes the hydrolysis of endo- and exoglycosidic bonds within the poly(ADP-ribose) (PAR) polymers) [Stowell 2016]
Function in Homo sapiens: malfunction (PARG inhibition increases endogenous DNA damage, stalls replication forks and increases homologous recombination, and the lack of homologous recombination (HR) proteins at PARG inhibitor-induced stalled replication forks induces cell death. siRNA screen for increased DNA damage with PARG depletion. Model whereby inhibition or depletion of PARG leads to fork stalling and fork aberrations, resulting in signalling and recruitment of HRR proteins for repair. Therefore in the absence of these homologous recombination repair (HRR) proteins, PARG depleted or inhibited cells cannot survive) [Gravells 2017]; physiological function (poly(ADP-ribosylation) of proteins follows DNA damage. Like addition of poly(ADP-ribose) (PAR) by poly(ADP-ribose) polymerase (PARP), removal of PAR by PARG is also thought to be required for repair of DNA strand breaks and for con-tinued replication at perturbed forks. Poly(ADP-ribose) glycohydrolase (PARG) has endo- and exoglycosidase activities which can cleaveglycosidic bonds, rapidly reversing the action of PARP enzymes. The functions of PARP and PARG may not be completely identical) [Gravells 2017]; physiological function (poly(ADP-ribosyl)ation is a common post-translational modification that mediates a wide variety of cellular processes including DNA damage repair, chromatin regulation, transcription, and apoptosis, involving interactions of PAR with poly(ADP-ribose) glycohydrolase (PARG) and other binding proteins) [Lambrecht 2015]; evolution (full-length ARH3 (ARH3FL) adopts a compact all-alpha-helical fold with a central deep ADPR-binding cleft, a signature of the ARH3 superfamily) [Pourfarjam 2018]; proposed catalytic role of residue Asp314. Asp314 is located proximal to the 1''-O-linkage in substrates. Asp314 might protonate the leaving group (general acid), forming an oxocarbenium ion intermediate, and then activate the water (general base) for back-side attack. The W1 ligand of MgB can serve as the nucleophile attacking the anomeric C1'' of the ribose''. This is consistent with the observed O18 incorporation during hydrolysis of O-acetyl-ADP-ribose, reaction mechanism, overview. Asp314 is essential for the formation of the binuclear metal center. A conformational switch of ARH3 enables specific substrate recognition. ARH3 specifically exposes the scissile 1''-O-linkage in substrates for cleavage [Pourfarjam 2018]; physiological function (enzyme ARH3 is a multifunctional enzyme that also hydrolyzes poly(ADP-ribose) (PAR). ARH3 can specifically hydrolyze PAR, mono-ADP-ribose post-translational modifications (MARPTMs), and O-acetyl-ADP-ribose. For all these substrates, ARH3 preferentially hydrolyzes the scissile alpha-O-linkage attached to the anomeric C1'' position of ADPR. In mammals, two enzymes, ADP-ribosyl-acceptor hydrolase 3 (ARH3 or ADPRHL2) and PAR glycohydrolase (PARG), function in tandem to reverse PARylation. These hydrolytic enzymes commonly cleave the alpha(1''-2') O-glycosidic linkages in PAR chains. ARH3 appears to catalyze primarily exocytic cleavage of PAR, generating free ADPR. It is reported that ARH3 protects cells from oxidative stress-induced parthanatos by lowering the cytoplasmic PAR level. ARH3 is a distinctive, multitasking enzyme that controls two biologically important NAD+-dependent cellular signaling pathways) [Pourfarjam 2018]
Function in Homo sapiens: analysis of the catalytic site structure of ARH3, overview [Wang 2018]; physiological function (enzyme ARH3 is a multifunctional enzyme that also hydrolyzes poly(ADP-ribose) (ADPR). Enzyme ARH3 plays a role in DNA damage repair. The recruitment of ARH3 to DNA lesions is mediated by ADPR recognition. The catalytic mechanism of protein ADP-ribose hydrolases can be classified into two different groups, namely metal-dependent and metal-independent catalysis. ARHs, such as ARH3, belong to metal-dependent catalysis, utilizing two Mg2+ ions and acidic residues to complete the catalytic reaction, which might be highly conserved. In contrast, the catalytic mechanism is not conserved in the macrodomain ADP-ribose hydrolases, For example, Glu756 and a water molecule act together to catalyze the reaction in PARG, whereas the key catalytic factor in MacroD2 is an activated water. The charge characteristic of the binding pocket in ARH3 is remarkably distinguished from that in PARG. The binding pocket of PARG, accommodating the ADPR dimer, is mostly composed of the basic region) [Wang 2018]; evolution (function and domain architecture of human ADP-ribosylation removing enzymes, overview. The key poly(ADP-ribose) (PAR) processing enzyme, PARG, emerged only recently) [Barkauskaite 2015]; metabolism (PARP-dependent ADP-ribosylation cycle involving enzyme PARG) [Barkauskaite 2015]; physiological function (the poly(ADP-ribose) glycohydrolase (PARG) endo-glycohydrolase activity may become significant in vivo at high PAR/PARG ratios (for example, in the case of an extreme cellular insult), thus releasing free PAR fragments to mediate apoptotic signaling) [Barkauskaite 2015]; malfunction (poly(ADP-ribosyl) glycohydrolase (PARG) depletion affects cell proliferation and DNA synthesis, leading to replication-coupled H2AX phosphorylation. PARG depletion or inhibition per se slows down individual replication forks similarly to mild chemotherapeutic treatment. Electron microscopic analysis of replication intermediates reveals marked accumulation of reversed forks and single-stranded DNA (ssDNA) gaps in unperturbed PARG-defective cells. PARG-defective cells display both ataxia-telangiectasia-mutated (ATM) and ataxia-Rad3-related (ATR) activation, as well as chromatin recruitment of standard double-strand-break-repair factors, such as 53BP1 and RAD51, but no physical evidence for chromosomal breakage. PARG-deficient cell phenotype, detailed overview. PARG depletion results in slow replication fork progression even in the absence of genotoxic treatments. PARG downregulation and inhibition lead to similar phenotypic consequences) [Chaudhuri 2015]
Function in Homo sapiens: physiological function (a single poly(ADP-ribosyl) glycohydrolase (PARG) mediates PAR degradation. PARG prevents the accumulation of unusual replication structures during unperturbed S phase. Role of PARG in the replication of human chromosomes. PAR degradation is essential to promote resumption of replication at endogenous and e-exogenous lesions, preventing idle recruitment of repair factors to remodeled replication forks) [Chaudhuri 2015]; malfunction (poly(ADP-ribose) glycohydrolase (PARG) silencing suppresses benzo(a)pyrene induced cell transformation. Benzo(a)pyrene (BaP) is a ubiquitously distributed environmental pollutant and known carcinogen, which can induce malignant transformation in cells. PARG silencing dramatically reduces DNA damages, chromosome abnormalities, and micronuclei formations in the PARG-deficient human bronchial epithelial cells compared to the control 16HBE cells. PARG silencing down-regulates cell colony formation induced by BaP, reduces BaP-induced genomic instability, and protects cells from BaP-induced DNA damage) [Li 2016]; physiological function (poly(ADPribose) glycohydrolase (PARG) is the primary enzyme that catalyzes the degradation of poly (ADP-ribose) (PAR), it plays an important role in regulating DNA damage repair and maintaining genomic stability) [Li 2016]
Localisation in Homo sapiens: centrosome (during mitosis) [Ohashi 2003]; cytoplasm (during mitosis) [Ohashi 2003]; nucleus (during interphase, exclusively) [Ohashi 2003]; enzyme is resident in fragile-x mental retardation protein-associated messenger ribonucleoparticle complexes, which are part of the translation machinery [Gagne 2005]; cytosol [Uchiumi 2004, Oka 2006]; nucleus (reduction of nuclear enzyme activity to 30-40% of control by treatment with 12-O-tetradecanoyl-phorbol-13-acetate, cytosolic activity remains unchanged. Reduction is suppressed by protein kinase C inhibitor H7) [Uchiumi 2004]; cytoplasm (relocalization of 110 kDa isoform in response to DNA damage) [Haince 2006]; cytoplasm (in response to DNA damage induced by gamma-irradiation, the cytoplasmic 103 kDa enzyme isoform translocates into the nucleus and nuclear green fluorescent protein-hPAREG110 enzyme relocalizes to the cytoplasm) [Haince 2006]; dynamic distribution between cytoplasm and nucleoplasm and high mobility of major enzyme isoforms [Haince 2006]; the major enzyme isoforms exhibit a dynamic distribution between nucleoplasm and cytoplasm and a high mobility [Haince 2006]; nucleus (110 kDa enzyme isoform) [Haince 2006]; nucleus (in response to DNA damage induced by gamma-irradiation, the cytoplasmic 103 kDa enzyme isoform translocates into the nucleus and nuclear green fluorescent protein-hPAREG110 enzyme relocalizes to the cytoplasm) [Haince 2006]; cytoplasm (isoforms hPARG102, hPARG99, which account for most of enzyme activity in the absence and presence of genotoxic stress) [Meyer-Ficca 2004]; nucleus (isoform hPARG111, due to nuclear targeting signal in exon 1) [Meyer-Ficca 2004]; nucleus [Oka 2006, Huang 2014, James 2016]; cytoplasm (and mitochondrion, predominant localization of isoform hPARG60) [Meyer 2007]; mitochondrion (isoform hPARG55, strictly targeted to mitochondria. Isoform hPARG may be capable of shuttling between nucleus and mitochondria) [Meyer 2007]; nucleus (isoform hPARG may be capable of shuttling between nucleus and mitochondria) [Meyer 2007]; mitochondrion (PARG59 expression constructs with amino acids encoded by exon 4 at the N-terminus are targeted to the mitochondrial matrix) [Whatcott 2009]; nucleus (full-length enzyme PARG111) [Botta 2010]
Source tissue in Homo sapiens: placenta [Tanuma 1989]; erythrocyte [Tanuma 1990]; HL-60 cell (promyelocytic leukemia cell line) [Uchiumi 2004]; A-549 cell [Fisher 2007, Erdelyi 2009]; HeLa-S3 cell [Cohausz 2008]; MCF-7 cell [Frizzell 2009, Gravells 2017]; 16HBE cell [Huang 2014, Huang 2012]; bronchial epithelial cell [Huang 2014, Huang 2012, Li 2016]; HeLa cell [Feng 2013, James 2016, Waszkowycz 2018, Chaudhuri 2015]; HaCaT cell [Dahl 2014]; HCC-1937 cell [James 2016]; MDA-MB-436 cell [James 2016]; ZR-75-1 cell [James 2016]; breast adenocarcinoma cell [Gravells 2017]; leukemia cell [Rotin 2016]; diverse AML cell lines [Rotin 2016]; OCI-AML2 cell [Rotin 2016]; TEX cell [Rotin 2016]
Post-translational modification in Homo sapiens: proteolytic modification (PARG59 expression constructs with amino acids encoded by exon 4 at the N-terminus are targeted to the mitochondria. Deletion and missense mutants allow identification of a canonical N-terminal mitochondrial targeting sequence consisting of the first 16 amino acids encoded by PARG exon 4. Sub-mitochondrial localization experiments indicate that this mitochondrial PARG isoform is targeted to the mitochondrial matrix) [Whatcott 2009]

References:
[Tanuma 1989] Tanuma, S.i.; Sakagami, H.; Endo, H. Inhibitory effect of tannin on poly(ADP-rinbose) glycohydrolase (1989), Biochem. Int., 18, 701-708.
[Tanuma 1990] Tanuma, S.i.; Endo, H. Purification and characterization of an (ADP-ribose)n glycohydrolase from human erythrocytes (1990), Eur. J. Biochem., 191, 57-63.
[Ohashi 2003] Ohashi, S.; Kanai, M.; Hanai, S.; Uchiumi, F.; Maruta, H.; Tanuma, S.; Miwa, M. Subcellular localization of poly(ADP-ribose) glycohydrolase in mammalian cells (2003), Biochem. Biophys. Res. Commun., 307, 915-921.
[Gagne 2005] Gagne, J.P.; Bonicalzi, M.E.; Gagne, P.; Ouellet, M.E.; Hendzel, M.J.; Poirier, G.G. Poly(ADP-ribose) glycohydrolase is a component of the FMRP-associated messenger ribonucleoparticles (2005), Biochem. J., 392, 499-509.
[Uchiumi 2004] Uchiumi, F.; Ikeda, D.; Tanuma, S. Changes in the activities and gene expressions of poly(ADP-ribose) glycohydrolases during the differentiation of human promyelocytic leukemia cell line HL-60 (2004), Biochim. Biophys. Acta, 1676, 1-11.
[Haince 2006] Haince, J.F.; Ouellet, M.E.; McDonald, D.; Hendzel, M.J.; Poirier, G.G. Dynamic relocation of poly(ADP-ribose) glycohydrolase isoforms during radiation-induced DNA damage (2006), Biochim. Biophys. Acta, 1763, 226-237.
[Meyer-Ficca 2004] Meyer-Ficca, M.L.; Meyer, R.G.; Coyle, D.L.; Jacobson, E.L.; Jacobson, M.K. Human poly(ADP-ribose) glycohydrolase is expressed in alternative splice variants yielding isoforms that localize to different cell compartments (2004), Exp. Cell Res., 297, 521-532.
[Oka 2006] Oka, S.; Kato, J.; Moss, J. Identification and characterization of a mammalian 39-kDa poly(ADP-ribose) glycohydrolase (2006), J. Biol. Chem., 281, 705-713.
[Meyer 2007] Meyer, R.G.; Meyer-Ficca, M.L.; Whatcott, C.J.; Jacobson, E.L.; Jacobson, M.K. Two small enzyme isoforms mediate mammalian mitochondrial poly(ADP-ribose) glycohydrolase (PARG) activity (2007), Exp. Cell Res., 313, 2920-2936.
[Fisher 2007] Fisher, A.E.; Hochegger, H.; Takeda, S.; Caldecott, K.W. Poly(ADP-ribose) polymerase 1 accelerates single-strand break repair in concert with poly(ADP-ribose) glycohydrolase (2007), Mol. Cell. Biol., 27, 5597-5605.
[Cohausz 2008] Cohausz, O.; Blenn, C.; Malanga, M.; Althaus, F.R. The roles of poly(ADP-ribose)-metabolizing enzymes in alkylation-induced cell death (2008), Cell. Mol. Life Sci., 65, 644-655.
[Whatcott 2009] Whatcott, C.J.; Meyer-Ficca, M.L.; Meyer, R.G.; Jacobson, M.K. A specific isoform of poly(ADP-ribose) glycohydrolase is targeted to the mitochondrial matrix by a N-terminal mitochondrial targeting sequence (2009), Exp. Cell Res., 315, 3477-3485.
[Erdelyi 2009] Erdelyi, K.; Bai, P.; Kovacs, I.; Szabo, E.; Mocsar, G.; Kakuk, A.; Szabo, C.; Gergely, P.; Virag, L. Dual role of poly(ADP-ribose) glycohydrolase in the regulation of cell death in oxidatively stressed A549 cells (2009), FASEB J., 23, 3553-3563.
[Frizzell 2009] Frizzell, K.M.; Gamble, M.J.; Berrocal, J.G.; Zhang, T.; Krishnakumar, R.; Cen, Y.; Sauve, A.A.; Kraus, W.L. Global analysis of transcriptional regulation by poly(ADP-ribose) polymerase-1 and poly(ADP-ribose) glycohydrolase in MCF-7 human breast cancer cells (2009), J. Biol. Chem., 284, 33926-33938.
[Botta 2010] Botta, D.; Jacobson, M.K. Identification of a regulatory segment of poly(ADP-ribose) glycohydrolase (2010), Biochemistry, 49, 7674-7682.
[Steffen 2011] Steffen, J.D.; Coyle, D.L.; Damodaran, K.; Beroza, P.; Jacobson, M.K. Discovery and structure-activity relationships of modified salicylanilides as cell permeable inhibitors of poly(ADP-ribose) glycohydrolase (PARG) (2011), J. Med. Chem., 54, 5403-5413.
[Okita 2011] Okita, N.; Ohta, R.; Ashizawa, D.; Yamada, Y.; Abe, H.; Abe, T.; Tanuma, S. Bacterial production of recombinant human poly(ADP-ribose) glycohydrolase (2011), Protein Expr. Purif., 75, 230-235.
[Finch 2012] Finch, K.E.; Knezevic, C.E.; Nottbohm, A.C.; Partlow, K.C.; Hergenrother, P.J. Selective small molecule inhibition of poly(ADP-ribose) glycohydrolase (PARG) (2012), ACS Chem. Biol., 7, 563-570.
[Huang 2014] Huang, H.; Hu, G.; Cai, J.; Xia, B.; Liu, J.; Li, X.; Gao, W.; Zhang, J.; Liu, Y.; Zhuang, Z. Role of poly(ADP-ribose) glycohydrolase silencing in DNA hypomethylation induced by benzo(a)pyrene (2014), Biochem. Biophys. Res. Commun., 452, 708-714.
[Huang 2012] Huang, H.Y.; Cai, J.F.; Liu, Q.C.; Hu, G.H.; Xia, B.; Mao, J.Y.; Wu, D.S.; Liu, J.J.; Zhuang, Z.X. Role of poly(ADP-ribose) glycohydrolase in the regulation of cell fate in response to benzo(a)pyrene (2012), Exp. Cell Res., 318, 682-690.
[Feng 2013] Feng, X.; Koh, D.W. Inhibition of poly(ADP-ribose) polymerase-1 or poly(ADP-ribose) glycohydrolase individually, but not in combination, leads to improved chemotherapeutic efficacy in HeLa cells (2013), Int. J. Oncol., 42, 749-756.
[Tucker 2012] Tucker, J.A.; Bennett, N.; Brassington, C.; Durant, S.T.; Hassall, G.; Holdgate, G.; McAlister, M.; Nissink, J.W.; Truman, C.; Watson, M. Structures of the human poly (ADP-ribose) glycohydrolase catalytic domain confirm catalytic mechanism and explain inhibition by ADP-HPD derivatives (2012), PLoS ONE, 7, e50889.
[Dahl 2014] Dahl, M.; Maturi, V.; Loenn, P.; Papoutsoglou, P.; Zieba, A.; Vanlandewijck, M.; van der Heide, L.P.; Watanabe, Y.; Soederberg, O.; Hottiger, M.O.; Heldin, C.H.; Moustakas, A. Fine-tuning of Smad protein function by poly(ADP-ribose) polymerases and poly(ADP-ribose) glycohydrolase during transforming growth factor beta signaling (2014), PLoS ONE, 9, e103651.
[James 2016] James, D.I.; Smith, K.M.; Jordan, A.M.; Fairweather, E.E.; Griffiths, L.A.; Hamilton, N.S.; Hitchin, J.R.; Hutton, C.P.; Jones, S.; Kelly, P.; McGonagle, A.E.; Small, H.; Stowell, A.I.; Tucker, J.; Waddell, I.D.; Waszkowycz, B.; Ogilvie, D.J. First-in-class chemical probes against poly(ADP-ribose) glycohydrolase (PARG) inhibit DNA repair with differential pharmacology to Olaparib (2016), ACS Chem. Biol., 11, 3179-3190 .
[Stowell 2016] Stowell, A.I.; James, D.I.; Waddell, I.D.; Bennett, N.; Truman, C.; Hardern, I.M.; Ogilvie, D.J. A high-throughput screening-compatible homogeneous time-resolved fluorescence assay measuring the glycohydrolase activity of human poly(ADP-ribose) glycohydrolase (2016), Anal. Biochem., 503, 58-64 .
[Gravells 2017] Gravells, P.; Grant, E.; Smith, K.M.; James, D.I.; Bryant, H.E. Specific killing of DNA damage-response deficient cells with inhibitors of poly(ADP-ribose) glycohydrolase (2017), DNA Repair, 52, 81-91 .
[Lambrecht 2015] Lambrecht, M.J.; Brichacek, M.; Barkauskaite, E.; Ariza, A.; Ahel, I.; Hergenrother, P.J. Synthesis of dimeric ADP-ribose and its structure with human poly(ADP-ribose) glycohydrolase (2015), J. Am. Chem. Soc., 137, 3558-3564 .
[Pourfarjam 2018] Pourfarjam, Y.; Ventura, J.; Kurinov, I.; Cho, A.; Moss, J.; Kim, I.K. Structure of human ADP-ribosyl-acceptor hydrolase 3 bound to ADP-ribose reveals a conformational switch that enables specific substrate recognition (2018), J. Biol. Chem., 293, 12350-12359 .
[Wang 2018] Wang, M.; Yuan, Z.; Xie, R.; Ma, Y.; Liu, X.; Yu, X. Structure-function analyses reveal the mechanism of the ARH3-dependent hydrolysis of ADP-ribosylation (2018), J. Biol. Chem., 293, 14470-14480 .
[Waszkowycz 2018] Waszkowycz, B.; Smith, K.M.; McGonagle, A.E.; Jordan, A.M.; Acton, B.; Fairweather, E.E.; Griffiths, L.A.; Hamilton, N.M.; Hamilton, N.S.; Hitchin, J.R.; Hutton, C.P.; James, D.I.; Jones, C.D.; Jones, S.; Mould, D.P.; Small, H.F.; Stowell, A.I.J.; Tucker, J.A.; Waddell, I.D.; Ogilvie, D.J. Cell-active small molecule inhibitors of the DNA-damage repair enzyme poly(ADP-ribose) glycohydrolase (PARG) discovery and optimization of orally bioavailable quinazolinedione sulfonamides (2018), J. Med. Chem., 61, 10767-10792 .
[Barkauskaite 2015] Barkauskaite, E.; Jankevicius, G.; Ahel, I. Structures and mechanisms of enzymes employed in the synthesis and degradation of PARP-dependent protein ADP-ribosylation (2015), Mol. Cell, 58, 935-946 .
[Chaudhuri 2015] Chaudhuri, A.; Ahuja, A.; Herrador, R.; Lopes, M. Poly(ADP-ribosyl) glycohydrolase prevents the accumulation of unusual replication structures during unperturbed S phase (2015), Mol. Cell. Biol., 35, 856-865 .
[Rotin 2016] Rotin, L.E.; Gronda, M.; MacLean, N.; Hurren, R.; Wang, X.; Lin, F.H.; Wrana, J.; Datti, A.; Barber, D.L.; Minden, M.D.; Slassi, M.; Schimmer, A.D. Ibrutinib synergizes with poly(ADP-ribose) glycohydrolase inhibitors to induce cell death in AML cells via a BTK-independent mechanism (2016), Oncotarget, 7, 2765-2779 .
[Li 2016] Li, X.; Li, X.; Zhu, Z.; Huang, P.; Zhuang, Z.; Liu, J.; Gao, W.; Liu, Y.; Huang, H. Poly(ADP-Ribose) glycohydrolase (PARG) silencing suppresses benzo(a)pyrene induced cell transformation (2016), PLoS ONE, 11, e0151172 .